Inhibition of the ceramide synthesis pathway by FB1
Developmental Toxicity of Mycotoxin Fumonisin B1 in Animal Embryogenesis: An Overview. Chompunut Lumsangkul, et al. Toxins (Basel). 2019 Feb;11(2):114. PMC6410136, F2

Inhibition of the ceramide synthesis pathway by FB1. In normal physiology, the amino group of Sphinganine (Sa) and Sphingosine (So) can form an amide bond with fatty acid carboxyl to produce a ceramide. Mycotoxin FB1 can bind to the catalytic site of ceramide synthase, resulting in an inhibition of the reduction of Sa with fatty acyl CoA forming dihydroceramide. Furthermore, re-acylation of So, derived from breaking down sphingolipids to form ceramide, is also inhibited by FB1 (red line) [,,,,,,].
